1,2,3,5-tetrahydroxybenzene:1,2,3-trihydroxybenzene hydroxytransferase
KEGG reaction R04297

Equation
1,2,3-Trihydroxybenzene <=> Phloroglucinol

Compounds
- 1,2,3-Trihydroxybenzene (C01108, C6H6O3)
- Phloroglucinol (C02183, C6H6O3)
- 1,2,3,5-Tetrahydroxybenzene (C03743, C6H6O4)

Pathways
- Aminobenzoate degradation (map00627)
- Microbial metabolism in diverse environments (map01120)

Enzymes
- pyrogallol-phloroglucinol isomerase (EC 5.4.4.9)

Orthologs
- pyrogallol-phloroglucinol isomerase large subunit (athL, K00539)
- pyrogallol-phloroglucinol isomerase small subunit (bthL, K28789)

Comment
- multi-step reaction

Cross-references
- RHEA: 21003
